Relations of Homo sapiens PML in PhosphoSitePlus, through Pathway Commons

PML has its phosphorylation controlled by CDK1 [PMID 17081983, 17989716, 18669648, 19651622, 19690332, 20058876 and 43 more]; CDK2 [PMID 17081983, 17989716, 18669648, 19651622, 19690332, 20058876 and 43 more]; CHEK2 [PMID 12402044]; CSNK2A1 [PMID 16873060, 19217413, 19380586, 19651622, 20071362, 20164059 and 8 more]; HIPK2 [PMID 15093545, 17081983, 19015637, 19664995, 20071362, 20164059 and 13 more]; MAPK1 [PMID 15093545, 18212344, 19015637, 19664995, 20071362, 20164059 and 12 more]; MAPK3 [PMID 15093545, 18212344, 19015637, 19664995, 20071362, 20164059 and 12 more]; MAPK7 [PMID 18669648, 18707149, 19651622, 20068231, 20071362, 20164059 and 28 more].